Organism: Anaplasma phagocytophilum (strain HZ)

Sub-pathway: L-seryl-tRNA(Sec) from L-serine and tRNA(Sec)
Step 1 of 1: Serine--tRNA ligase, gene serS (APH_0427), UniProt Q2GKS1, EC 6.1.1.11
  tRNA(Ser) + L-serine + ATP = L-seryl-tRNA(Ser) + AMP + diphosphate + H(+) [RHEA:12292]
  tRNA(Sec) + L-serine + ATP = L-seryl-tRNA(Sec) + AMP + diphosphate + H(+) [RHEA:42580]
  Location: Cytoplasm
  Evidence for the pathway: by sequence model

Pathway: selenocysteinyl-tRNA(Sec) biosynthesis (aminoacyl-trna biosynthesis) in Anaplasma phagocytophilum (strain HZ).
